SPRY domain-containing SOCS box protein 3
KEGG ortholog K10345
Symbol: SPSB3, SSB3

[Functional classification]
KEGG Orthology (KO) > Brite Hierarchies > Protein families: genetic information processing > Ubiquitin system
Ubiquitin system > Ubiquitin ligases (E3) > Multi subunit type E3 > Cul5 complex > Target recognizing subunit

[Genes in model organisms]
Homo sapiens (human): SPSB3
Mus musculus (house mouse): Spsb3
Drosophila melanogaster (fruit fly): CG10516, SP555
Rattus norvegicus (rat): Spsb3
Danio rerio (zebrafish): spsb3b, si:dkey-23n7.10, spsb3a

[References]
Nishiya T et al. Regulation of inducible nitric-oxide synthase by the SPRY domain- and SOCS box-containing proteins. J Biol Chem 286:9009-19 (2011) PMID:21199876
